Pathway figure: Metabolic fate of fully 13C-labeled glycine in liver metabolism
Paper: Gut Dysbiosis Serine–Glycine Metabolism and Glioblastoma: Exploring Therapeutic Opportunities. Micol Mangano, et al. Cancers (Basel). 2026 Jun;18(11). PMC13255806, F2

Caption: Schematic representation of the metabolic fate of fully 13C-labeled glycine in liver metabolism. The network summarizes the main hepatic pathways involving glycine, including its interconversion with serine, conversion to pyruvate and lactate, entry into central carbon metabolism via acetyl-CoA, and its contribution to tricarboxylic acid (TCA) cycle intermediates (succinate, fumarate, malate, and oxaloacetate), as well as phosphoenolpyruvate (PEP) formation. Glycine metabolism through glyoxylate and its links with mitochondrial and peroxisomal reactions are also indicated. In addition, glycine-derived cysteate and taurine formation, leading to tauroconjugated bile salts, are shown as part of sulfur amino acid metabolism. Metabolites are depicted as clusters of circles in equal numbers to the carbon atoms present in the molecular backbone. White circles indicate unlabeled 12C atoms while black circles indicate 13C-labeled atoms. Dark-colored metabolites represent compounds directly detectable by NMR, whereas Gray-colored metabolites are not directly observable. Upward and downward black arrows indicate relative increases or decreases in metabolite abundance after antibiotic administration. Solid arrows denote single, direct enzymatic reactions, while dashed arrows represent multi-step processes or indirect pathways. Arrow colors indicate subcellular compartmentalization, as specified in the legend. Enzymes catalyzing each conversion are indicated by their KEGG Enzyme Commission (EC) numbers and listed in the bottom-right corner
